Organism: Homo sapiens

Receptors in cell-cell communication lists:
KIR2DL5A (Killer cell immunoglobulin-like receptor 2DL5A): listed by ConnectomeDB2025, ICELLNET v2; HLA recognition: KIR; PMID 36178190
KIR3DL1 (Killer cell immunoglobulin-like receptor 3DL1): listed by ConnectomeDB2025, ICELLNET v2; HLA recognition: KIR; PMID 36178190
KIR3DL2 (Killer cell immunoglobulin-like receptor 3DL2): listed by ConnectomeDB2025, ICELLNET v2; HLA recognition: KIR; PMID 36178190
KIR3DL3 (Killer cell immunoglobulin-like receptor 3DL3): listed by ConnectomeDB2025, ICELLNET v2; Checkpoint: KIR; PMID 36178190
ADGRL1 (Adhesion G protein-coupled receptor L1): listed by ConnectomeDB2025; inferred from the human pair; PMID 37944639
NRXN1 (Neurexin-1): listed by ConnectomeDB2025; inferred from the human pair; PMID 32706374
RNF167 (E3 ubiquitin-protein ligase RNF167): listed by ConnectomeDB2025; PMID 36178190

Ligand: TAFA2
Protein name: Chemokine-like protein TAFA-2